Reaction: carbamoyl phosphate + 2 H(+) + ADP = CO2 + ATP + NH4(+)
Mass and charge balanced.

The same reaction in each source database:
- BiGG: ADP C10H12N5O10P2 + Carbamoyl phosphate + H+ = ATP C10H12N5O13P3 + CO2 CO2 + Ammonia
- BiGG: ADP C10H12N5O10P2 + 2 H+ + Carbamoyl phosphate = ATP C10H12N5O13P3 + CO2 CO2 + Ammonium
- BiGG: ADP C10H12N5O10P2 + Carbamoyl phosphate + 2 H+ = ATP C10H12N5O13P3 + CO2 CO2 + Ammonium
- BiGG: ADP C10H12N5O10P2 + Carbamoyl phosphate + H+ = ATP C10H12N5O13P3 + CO2 CO2 + Ammonium
- SABIO-RK: ATP + CO2 + NH3 = ADP + Carbamoyl phosphate
- ModelSEED: ATP + CO2 + NH3 = ADP + 2 H+ + Carbamoylphosphate
- VMH: Ammonium + Carbon dioxide + ATP => 2 h + ADP + Carbamoyl phosphate

Names: Carbamate kinase; ATP:carbamate phosphotransferase; CKase; R00150; carbamate kinase; carbamoyl phosphokinase; carbamyl phosphokinase; CBMKr; CARBAMATE-KINASE-RXN.d
EC numbers: 2.7.2.2 (carbamate kinase)
Source identifiers: BiGG CBMK4, BiGG CBMK_m, BiGG CBMKr, BiGG CBMKr2, SABIO-RK 93, ModelSEED rxn00114, ModelSEED rxn29996, ModelSEED rxn37674, VMH CBMK, VMH CBMKr
MetaNetX MNXR153145
